INPP5J, inositol polyphosphate-5-phosphatase J (Macaca mulatta)

Lipid-related gene in the LIPID MAPS Proteome Database (LMP014264). Gene ID 718308. UniProt F6YXQ8, F6QC29.

Synonyms: PIB5PA;
Alternate names: inositol polyphosphate-5-phosphatase J; phosphatidylinositol (4,5) bisphosphate 5-phosphatase, A;
Map Location: chromosome:10
KEGG pathways: Inositol phosphate metabolism; Inositol phosphate metabolism, Ins(1,3,4,5)P4 => Ins(1,3,4)P3 => myo-inositol; Metabolic pathways; Phosphatidylinositol signaling system
GO function: phosphatidylinositol-3,4,5-trisphosphate 5-phosphatase activity (IEA)
GO process: negative regulation of neuron projection development (IEA); negative regulation of peptidyl-serine phosphorylation (IEA); phosphatidylinositol dephosphorylation (IEA)
GO component: cytoplasm (IEA); dendritic shaft (IEA); growth cone (IEA); plasma membrane (IEA); ruffle (IEA)
Domains: Endonuclease/exonuclease/phosphatase; Inositol polyphosphate-related phosphatase